Candidate Homo sapiens genes, from OCR of the figure and alias matching: MSC, CXCL12, CXCR4, CD36, NOTCH1, ANGPTL2, CDH2, G0S2

Caption: MSCs (top left) engage in bidirectional organelle exchange with HSCs (mito-donation, mitochondria transfer from HSCs to MSCs; mito-transfer, mitochondria transfer from MSCs to HSCs), while also secreting growth factors that regulate HSC quiescence and differentiation. The FAO–NADPH–cholesterol pathway supports HSC self-renewal by driving the production of extracellular vesicles (EVs), which exerts autocrine effects and induces SCF release from MSCs. Adipocytes (top right) contribute to the niche by releasing growth factors and free fatty acids (FFAs), which promote FAOfuelled mitochondrial OXPHOS in cycling HSCs. Additionally, adipocyte-derived adiponectin modulates mTORC1 signalling, thereby impacting HSC quiescence. Osteoblasts (bottom left) produce a collagen-based matrix in bone, adhere to HSCs via N-cadherin and secrete essential niche factors such as osteopontin (OPN), further contributing to the balance between HSC maintenance and lineage commitment. Osteoblasts have a key role in HSC regulation through the activation of NOTCH1 signalling by expressing JAGGED-1, which exerts context-dependent effects on stem cell fate supporting quiescence or promoting lineage commitment. Calcium (Ca2+) receptors of quiescent HSCs sense Ca2+ in the osteoblastic niche. ECs (bottom right) from arteriolar and sinusoidal regions exhibit distinct interactions with HSCs: arteriolar ECs maintain quiescent HSCs by sustaining low ROS levels, whereas sinusoidal ECs support more activated, migratory HSCs with higher ROS levels. Additionally, EC-derived angiopoietin-like protein 2 (ANGPTL2) promotes PPARδ activity, which contributes to quiescence. PI3K, phosphoinositide 3-kinase
Paper: Intrinsic and niche-dependent metabolic regulation of haematopoietic stem cells and implications for leukaemogenesis. Ayşegül Erdem, et al. Nat Cell Biol. 2026 Mar;28(3). PMC12977980, F2
Pathway figure: Metabolic crosstalk between HSCs and niche cells in the bone marrow microenvironment
